DOK3 (docking protein 3)
Signalling relations curated in SPIKE. Organism: Homo sapiens.

Interacts with: GRB2 (IP) [PMID 17290227]; DOK3 (IP) [PMID 17290227]; DOK3 (IP) [PMID 17290227]; INPP5D [PMID 9697839, 17290227]